Proposed model of IAA-mediated MAPK pathway regulation under heat stress
The alterations of the synthetic pathway and metabolic flux of auxin indole-3-acetic acid govern thermotolerance in Lentinula edodes mycelia subjected to heat stress. Xiaoxue Wei, et al. Microbiol Spectr. 2026 Jan;14(1). PMC12772347, F7

Proposed model of IAA-mediated MAPK pathway regulation under heat stress. Red-labeled pathways (fatty acid metabolism and IAA synthesis) indicate upregulated genes. Auxin response factor-responsive elements (red) in MAPK components suggest auxin crosstalk

Text mining of the figure suggests these Homo sapiens genes: CDC42, ROM1, TAM, CIB1, CIB2
